Type: synthetic organic, approved drug

Targets:
Glucocorticoid receptor [NR3C1] (agonist, non-selective; pIC50 8.1-9.0; human; PMID 8282004, 10611474, 10747884)
Mineralocorticoid receptor [NR3C2] (agonist, non-selective; pIC50 9.0; human; PMID 8282004, 10611474)
Pregnane X receptor [Nr1i2] (agonist; pEC50 6.1; mouse; PMID 9489701)

Ligand: dexamethasone